MNXR95007: MNXR68734

Reaction: 4-hydroxybenzyl alcohol (MNXM107505) [side 1] = 4-hydroxybenzyl alcohol (MNXM107505) [side 2]
Mass and charge balanced. Transport between compartments.
Compounds:
- 4-hydroxybenzyl alcohol (MNXM107505; chebi:67410), C7H8O2, charge 0, SMILES OCC1=CC=C(O)C=C1

The same reaction in each source database:
- BiGG 4HBAt (MNXR68734): 4-Hydroxy-benzyl alcohol [cytosol] = 4-Hydroxy-benzyl alcohol [extracellular]
- BiGG 4HBAtex (4-hydroxy-benzyl alcohol transport via diffusion (extracellular to periplasm)): 4-Hydroxy-benzyl alcohol [periplasm] = 4-Hydroxy-benzyl alcohol [extracellular]
- BiGG DM_4hba_c (Sink needed to allow 4-hydroxy-benzoate to leave system): 4-Hydroxy-benzyl alcohol [model boundary] = 4-Hydroxy-benzyl alcohol [cytosol]
- BiGG EX_4hba_e (4-Hydroxy-benzyl alcohol exchange): 4-Hydroxy-benzyl alcohol [model boundary] = 4-Hydroxy-benzyl alcohol [extracellular]
- MetaCyc TRANS-RXN0-274: 4-hydroxybenzyl alcohol [inside] => 4-hydroxybenzyl alcohol [outside]
- ModelSEED rxn12376 (transport of 4-hydroxybenzyl alcohol [extraorganism-cytosol](passive); 4HBAt; TRANS-RXN0-274.cp; transport of 4-hydroxybenzyl alcohol (passive)): 4-Hydroxy-benzylalcohol [outside] = 4-Hydroxy-benzylalcohol [inside]
- ModelSEED rxn29143 (TRANS-RXN0-274.cp; transport of 4-hydroxybenzyl alcohol (passive)): 4-Hydroxy-benzylalcohol [inside] = 4-Hydroxy-benzylalcohol [outside]
